MNXR130333: reaction in the MetaNetX namespace

Reaction: acetyl-CoA (MNXM1104266) + sisomycin (MNXM727979) = N6'-Acetylsisomicin (MNXM168649) + CoA (MNXM727276)
Not balanced or not checked.
EC numbers: 2.3.1

The same reaction in each source database:
- SABIO-RK 11234: Acetyl-CoA + Sisomicin = Coenzyme A + N6'-Acetylsisomicin
